Tricarboxylic acid cycle in Escherichia coli O8 (strain IAI1)

Class: Carbohydrate metabolism

Sub-pathway: oxaloacetate from (S)-malate (quinone route)
Step 1 of 1: Probable malate:quinone oxidoreductase, gene mqo (ECIAI1_2294), UniProt B7M5Q1, EC 1.1.5.4
  (S)-malate + a quinone = a quinol + oxaloacetate [RHEA:46012]
  Cofactors: FAD
  Evidence for the pathway: by sequence model

Sub-pathway: succinate from succinyl-CoA (ligase route)
Step 1 of 1: Succinate--CoA ligase [ADP-forming] subunit beta, gene sucC (ECIAI1_0701), UniProt B7M5P1, EC 6.2.1.5
  succinyl-CoA + ADP + phosphate => succinate + ATP + CoA [RHEA:17661]
  succinyl-CoA + GDP + phosphate => GTP + succinate + CoA [RHEA:22120]
  Cofactors: Mg(2+)
  Function: Succinyl-CoA synthetase functions in the citric acid cycle (TCA), coupling the hydrolysis of succinyl-CoA to the synthesis of either ATP or GTP and thus represents the only step of substrate-level phosphorylation in the TCA. The beta subunit provides nucleotide specificity of the enzyme and binds the substrate succinate, while the binding sites for coenzyme A and phosphate are found in the alpha subunit.
  Evidence for the pathway: by sequence model
